MNXR107590: ATP:guanidoacetate N-phosphotransferase

Reaction: H(+) + ADP + phosphoguanidinoacetate = ATP + guanidinoacetate
Mass and charge balanced.
EC numbers: 2.7.3.1 (guanidinoacetate kinase)

The same reaction in each source database:
- KEGG R02575 (ATP:guanidoacetate N-phosphotransferase): ATP + Guanidinoacetate <=> ADP + Phosphoguanidinoacetate
- MetaCyc GUANIDOACETATE-KINASE-RXN: guanidinoacetate + ATP <=> H+ + Nomega-phosphoguanidinoacetate + ADP
- Rhea 14145: guanidinoacetate + ATP = phosphoguanidinoacetate + ADP + H(+)
- ModelSEED rxn01877 (ATP:guanidoacetate N-phosphotransferase; ATP:guanidinoacetate N-phosphotransferase; R02575; glycocyamine kinase; guanidinoacetate kinase): ATP + Glycocyamine = ADP + H+ + Phosphoguanidinoacetate
